# Proline
KEGG compound C16435

Properties:
  Formula: C5H9NO2
  Exact mass: 115.0633
  Mol weight: 115.13

Comment:
  L-Proline
  D-Proline

Cross-references:
  CAS: 609-36-9
  PubChem: 47205732
  ChEBI: 26271
  NIKKAJI: J262.841D
